Pathway figure: Aspergillus niger as a Secondary Metabolite Factory
Paper: Aspergillus niger as a Secondary Metabolite Factory. Ronglu Yu, et al. Front Chem. 2021;9:701022. PMC8362661, F8

Caption: Proposed biosynthetic pathway of pyranoquinones in strain ATCC 1015.
